# G10553 + G10554(n) <=> di-trans,poly-cis-Undecaprenyl diphosphate + G10554(n+1)
KEGG reaction R06179

## Equation
G10553 + G10554(n) <=> di-trans,poly-cis-Undecaprenyl diphosphate + G10554(n+1)

## Compounds
- di-trans,poly-cis-Undecaprenyl diphosphate (C04574, C55H92O7P2)

## Enzymes
- peptidoglycan glycosyltransferase (EC 2.4.99.28)

## Comment
- Same as: R06178
